Organism: Mycolicibacterium gilvum (strain PYR-GCK) (Mycobacterium gilvum (strain PYR-GCK))

Sub-pathway: L-leucine from 3-methyl-2-oxobutanoate
Step 2 of 4: 3-isopropylmalate dehydratase large subunit, gene leuC (Mflv_4227), UniProt A4TE23, EC 4.2.1.33
  (2R,3S)-3-isopropylmalate = (2S)-2-isopropylmalate [RHEA:32287]
  Cofactors: [4Fe-4S] cluster
  Evidence for the pathway: by sequence model
Step 2 of 4: 3-isopropylmalate dehydratase small subunit, gene leuD (Mflv_4226), UniProt A4TE22, EC 4.2.1.33
  (2R,3S)-3-isopropylmalate = (2S)-2-isopropylmalate [RHEA:32287]
  Evidence for the pathway: by sequence model
Step 3 of 4: 3-isopropylmalate dehydrogenase, gene leuB (Mflv_4233), UniProt A4TE12, EC 1.1.1.85
  (2R,3S)-3-isopropylmalate + NAD(+) = 4-methyl-2-oxopentanoate + CO2 + NADH [RHEA:32271]
  Cofactors: Mg(2+), Mn(2+)
  Location: Cytoplasm
  Evidence for the pathway: by sequence model

Pathway: L-leucine biosynthesis (amino-acid biosynthesis) in Mycolicibacterium gilvum (strain PYR-GCK) (Mycobacterium gilvum (strain PYR-GCK)).
